Candidate Homo sapiens genes, from OCR of the figure and alias matching: ADCY8, ADCY7, ADCY9, ADCY6, ADCY4, ADCY10, ADCY5, GRM6, GRM7, ADCY2, SLC7A2, PLCD4, PLCZ1, PLCG1, ADCY3, GRM1, GRM2, GNAL, PLCG2, PLCB2, PLCB3, PLCB4, ADCY1, GRM8, PRKAR1A, PRKAR1B, PLCD1, GNAS, PRKACB, PRKACG, PRKAR2A, GRM3, GRM4, GRM5, PRKCZ, PRKD3, PRKCA, PRKCB, PRKCD, PRKCE, PRKAR2B, PRKCG, PRKCH, PRKACA, PRKCI, PRKCQ, PLCB1, PLCD3, PLCE1

Caption: Downstream signaling pathways activated by metabotropic glutamate receptors (mGluR). mGluR family comprises eight subtypes subdivided in three groups according their sequence homology, pharmacology, and second messenger signaling pathway association. Group I mGluR are coupled to Gq proteins and their activation stimulates phospholipase C (PLC) and phosphatidylinositol 4,5-biphosphate (PIP2) hydrolysis. PIP2 hydrolysis generates inositol (1,4,5)-trisphosphate (IP3) and diacylglycerol (DAG), which stimulates intracellular Ca2+ release from endoplasmic reticulum and activates protein kinase C (PKC), respectively. In contrast, mGluR of group II and III are coupled predominantly to Gi/o proteins and classically related to inhibition of adenylyl cyclase (AC) and directly regulate ion channel activity and other downstream signaling partners via liberation of Gβγ subunits.
Paper: Metabotropic glutamate receptors as a new therapeutic target for malignant gliomas. Mery Stefani Leivas Pereira, et al. Oncotarget. 2017 Mar 28;8(13):22279-22298. PMC5400663, F2
Pathway figure: Downstream signaling pathways activated by metabotropic glutamate receptors (mGluR)
